# 5alpha-campestan-3-one,NADPH---hemoprotein reductase:oxygen 22S-oxidoreductase (hydroxylating)
KEGG reaction R07453

## Equation
5alpha-Campestan-3-one + Oxygen + [Reduced NADPH---hemoprotein reductase] <=> 22alpha-Hydroxy-5alpha-campestan-3-one + [Oxidized NADPH---hemoprotein reductase] + H2O

## Compounds
H2O (C00001, H2O)
Oxygen (C00007, O2)
[Reduced NADPH---hemoprotein reductase] (C03024)
[Oxidized NADPH---hemoprotein reductase] (C03161)
5alpha-Campestan-3-one (C15786, C28H48O)
22alpha-Hydroxy-5alpha-campestan-3-one (C15797, C28H48O2)

## Substrate-product pairs
5alpha-Campestan-3-one / 22alpha-Hydroxy-5alpha-campestan-3-one (RC00773)

## Pathways
Brassinosteroid biosynthesis (map00905)
Metabolic pathways (map01100)

## Enzymes
steroid 22S-hydroxylase (EC 1.14.14.178)
(EC 1.14.13.-)

## Orthologs
steroid 22S-hydroxylase (CYP90B, DWF4, K09587): Arabidopsis DWF4
steroid 22S-hydroxylase (CYP724, D11, K12639): Arabidopsis CYP724A1
